Bcl2l11: innate immunity interactions
Curated in InnateDB. Organism: Mus musculus.

Bax physically interacts with Bcl2l11 (physical interaction). coimmunoprecipitation, B cell, B-lymphoma cell line, PMID 17007835
Bcl2l11 physically interacts with Bcl2l1 (physical interaction). x-ray crystallography, PMID 14499110; coimmunoprecipitation, B cell, B-lymphoma cell line, PMID 17007835
CUL2 interacts with Bcl2l11 (physical association). anti tag coimmunoprecipitation, embryonic kidney cell line, PMID 18420585
Cish interacts with Bcl2l11 (physical association). anti bait coimmunoprecipitation, embryonic kidney cell line, PMID 18420585; anti tag coimmunoprecipitation, embryonic kidney cell line, PMID 18420585
Egr2 interacts with Bcl2l11 (physical association; Bcl2l11 dna). chromatin immunoprecipitation assay, CD4-positive helper T cell, lymphoid tissue, PMID 23548837
Mapk8 physically interacts with Bcl2l11 (physical interaction). coimmunoprecipitation, B cell, B-lymphoma cell line, PMID 17007835
Phosphorylation of Bcl2l11 by MAPK14 (phosphorylation; MAPK14 as enzyme, Bcl2l11 as enzyme target). protein kinase assay, kidney cell line, PMID 16818494